One subsystem of Curated model of A. baumannii ATCC 19606 (BioModels MODEL2406250008), a genome-scale metabolic model of Acinetobacter baumannii ATCC 19606 = CIP 70.34 = JCM 6841: 1 reaction and 3 genes.

1. citrate hydroxymutase, EC 4.2.1.3
   Citrate <=> Isocitrate  (cytoplasm)
   Genes: PROKKA_00585 or PROKKA_02514 or PROKKA_01029

Genes: PROKKA_00585, PROKKA_02514, PROKKA_01029

Subsystem: Metabolic pathways; rn01200 Carbon metabolism; rn01210 2-Oxocarboxylic acid metabolism; rn01230 Biosynthesis of amino acids